# MMS19 (MMS19 cytosolic iron-sulfur assembly component)

Organism: Homo sapiens
Source: CollecTRI2
Regulator class: transcription cofactor
Content: signed links from curated resources and from text mining of abstracts (ExTRI2); counts in brackets are statements of an increase or a decrease

Targets with no sign in the literature, given a positive sign by the database's default rules (1):
- ERCC2 (ERCC excision repair 2, TFIIH core complex helicase subunit): ExTRI2; PMID 20797633
